Target: GSS
Organism: Homo sapiens
Identifier: P48637
Protein name: Glutathione synthetase

Regulation collected from pathway and interaction resources:
- Signalling regulators without a cited paper, each activates GSS: GPX1 [Cui2007, Wang]
- NFE2L2 (Nuclear factor erythroid 2-related factor 2) induces transcription of GSS [ExTRI, TRRUST, DoRothEA confidence D; PMID 15890065, 22213475]
- NFE2 (Transcription factor NF-E2 45 kDa subunit) induces transcription of GSS [TRRUST, DoRothEA confidence D; PMID 15890065]
- hsa-miR-125b targets the mRNA of GSS [miRTarBase; PMID 22723551]
- Binding partners, no direction known: GSS [HINT, HPRD, HuRI, IntAct; PMID 26871637, 38295166, 7646467, 21988832, 25416956, 32296183]

Intercellular roles and location: intracellular